Fatty acid biosynthesis in Haemophilus influenzae (strain ATCC 51907 / DSM 11121 / KW20 / Rd)

Class: Lipid metabolism

Member: Biotin carboxyl carrier protein of acetyl-CoA carboxylase, gene accB (HI_0971), UniProt P43874
  Function: This protein is a component of the acetyl coenzyme A carboxylase complex; first, biotin carboxylase catalyzes the carboxylation of the carrier protein and then the transcarboxylase transfers the carboxyl group to form malonyl-CoA.
Member: Acyl carrier protein, gene acpP (HI_0154), UniProt P43709
  Location: Cytoplasm
  Function: Carrier of the growing fatty acid chain in fatty acid biosynthesis.
  Evidence for the pathway: by sequence model
Member: 3-hydroxydecanoyl-[acyl-carrier-protein] dehydratase, gene fabA (HI_1325), UniProt P45159, EC 4.2.1.59, 5.3.3.14
  a (3R)-hydroxyacyl-[ACP] = a (2E)-enoyl-[ACP] + H2O [RHEA:13097]
  (3R)-hydroxydecanoyl-[ACP] = (2E)-decenoyl-[ACP] + H2O [RHEA:41860]
  (2E)-decenoyl-[ACP] = (3Z)-decenoyl-[ACP] [RHEA:23568]
  Location: Cytoplasm
Member: 3-oxoacyl-[acyl-carrier-protein] synthase 1, gene fabB (HI_1533), UniProt P43710, EC 2.3.1.41
  a fatty acyl-[ACP] + malonyl-[ACP] + H(+) => a 3-oxoacyl-[ACP] + holo-[ACP] + CO2 [RHEA:22836]
  (3Z)-decenoyl-[ACP] + malonyl-[ACP] + H(+) => 3-oxo-(5Z)-dodecenoyl-[ACP] + holo-[ACP] + CO2 [RHEA:54940]
  Location: Cytoplasm
  Evidence for the pathway: by similarity
Member: Malonyl CoA-acyl carrier protein transacylase, gene fabD (HI_0156), UniProt P43712, EC 2.3.1.39
  holo-[ACP] + malonyl-CoA = malonyl-[ACP] + CoA [RHEA:41792]
Member: 3-oxoacyl-[acyl-carrier-protein] reductase FabG, gene fabG (HI_0155), UniProt P43713, EC 1.1.1.100
  a (3R)-hydroxyacyl-[ACP] + NADP(+) = a 3-oxoacyl-[ACP] + NADPH + H(+) [RHEA:17397]
Member: Beta-ketoacyl-[acyl-carrier-protein] synthase III, gene fabH (HI_0157), UniProt P43711, EC 2.3.1.180
  malonyl-[ACP] + acetyl-CoA + H(+) = 3-oxobutanoyl-[ACP] + CO2 + CoA [RHEA:12080]
  Regulation: Inhibited by the SB418011 antibiotic (PubMed:11375394). Not inhibited by cerulenin, and weakly inhibited by thiolactomycin (PubMed:11375394).
  Location: Cytoplasm
  Evidence for the pathway: by sequence model
Member: Enoyl-[acyl-carrier-protein] reductase [NADH] FabI, gene fabI (HI_1734), UniProt P44432, EC 1.3.1.9
  a 2,3-saturated acyl-[ACP] + NAD(+) = a (2E)-enoyl-[ACP] + NADH + H(+) [RHEA:10240]
  Regulation: Inhibited by 1,4-benzodiazepine and naphthyridinone derivatives.
  Function: Catalyzes the reduction of a carbon-carbon double bond in an enoyl moiety that is covalently linked to an acyl carrier protein (ACP). Involved in the elongation cycle of fatty acid which are used in the lipid metabolism (By similarity).
